A KEGG ortholog group

Pathways:
* Ribosome (map03010)
* Coronavirus disease - COVID-19 (map05171)

Functional classification:
* KEGG Orthology (KO) > Brite Hierarchies > Protein families: genetic information processing > Ribosome
* Ribosome > Ribosomal proteins > Eukaryotes > Large subunit
* Ribosome > Ribosomal proteins > Archaea > Large subunit
* Ribosomal proteins [br01610.html] > Ribosomal proteins in prokaryotes and eukaryotes

This ortholog is large subunit ribosomal protein L4e.
KEGG ortholog K02930
Symbol: RP-L4e, RPL4

Genes in model organisms:
* Homo sapiens (human): RPL4
* Mus musculus (house mouse): Rpl4
* Drosophila melanogaster (fruit fly): RpL4
* Caenorhabditis elegans (nematode): rpl-4
* Saccharomyces cerevisiae (budding yeast): RPL4A, RPL4B
* Arabidopsis thaliana (thale cress): AT3G09630, AT5G02870
* Rattus norvegicus (rat): Rpl4
* Danio rerio (zebrafish): rpl4
* Schizosaccharomyces pombe (fission yeast): rpl401, rpl402
* Oryza sativa japonica (Japanese rice): 4342563, 9272589

Cross-references:
* COG: COG0088
* GO: 0022625

References:
* Presutti C et al. The ribosomal protein L2 in S. cerevisiae controls the level of accumulation of its own mRNA. EMBO J 10:2215-21 (1991) PMID:2065661
